PRP24 (SGD:S000004881)
Organism: Saccharomyces cerevisiae S288C
Type: Gene Ontology causal activity model

Annotated activities:
- PRP24 has U6 snRNA binding [direct assay: PMID 20181740]
- PRP24 acts in spliceosomal tri-snRNP complex assembly [direct assay: PMID 9452384]
- PRP24 acts in spliceosomal complex assembly [mutant phenotype: PMID 10022888]
- PRP24 has snRNA binding; input SNR6 [physical interaction: PMID 16410014]
Other statements:
- PRP24 (part of U6 snRNP) [direct assay: PMID 11720284]